Carmustine
Cricetinae, Comparative Toxicogenomics Database, MeSH D002330

Interactions in context:
- [Amitrole results in decreased activity of CAT protein] which results in increased susceptibility to Carmustine (PMID 12543247)
